SynGO synapse annotation of Bdnf
Organism: Mus musculus
Type: Gene Ontology causal activity model
Rationale: Fig3: BDNF-IR does not colocalize with the synaptic vesicle markers synaptophysin (Dand E) or VGlut (F and G) but colocalises with opioid peptide Met-enkephalin (H-M) and neuropeptide cholecystokinin (N-P). Fig 4A: Immunogold labelling showed gold clusters to be associated with large vesicles encompassed by an electron-dense membrane. The specificity of the antibodies used in the study (anti-myc and anti-BDNF) was validated in previous literature. The anti-Myc antibody specifically detects BDNF as it uses a BDNF knockin line allowing the use of antibodies directed against a tagged version of the BDNF gene (Matsumoto et al., 2008). While the specificity of the anti-BDNF antibody is observed in a line conditionally lacking BDNF in adult neurons (Rauskolb et al., 2010).. Experimental description: For the confocal and EM study, brains were obtained from Bdnf-Myc (Matsumoto et al., 2008) and WT (C57Bl6) respectively.
Gene products: Bdnf

Annotated activities:
1. activity of Bdnf [electron microscopy, immunodetection assay: PMID 22412021]
   occurs in: neuronal dense core vesicle (part of hippocampal mossy fiber to CA3 synapse) [PMID 22412021]